A KEGG ortholog group

[Pathways]
ErbB signaling pathway (map04012)
Ras signaling pathway (map04014)
Chemical carcinogenesis - reactive oxygen species (map05208)
Viral myocarditis (map05416)

[Functional classification]
KEGG Orthology (KO) > Brite Hierarchies > Protein families: metabolism > Protein kinases
Enzymes > 2. Transferases > 2.7  Transferring phosphorus-containing groups > 2.7.10  Protein-tyrosine kinases > 2.7.10.2  non-specific protein-tyrosine kinase
Protein kinases > Non-receptor tyrosine kinases > ABL family

This ortholog is abelson tyrosine-protein kinase 2.
KEGG ortholog K08887
Symbol: ABL2
EC: 2.7.10.2

[Genes in model organisms]
Homo sapiens (human): ABL2
Mus musculus (house mouse): Abl2
Rattus norvegicus (rat): Abl2
Danio rerio (zebrafish): abl2

[Cross-references]
GO: 0004715

[References]
Colicelli J. ABL tyrosine kinases: evolution of function, regulation, and specificity. Sci Signal 3:re6 (2010) doi:10.1126/scisignal.3139re6
